Pathway figure: Rap1 and Ca2+signaling in the central nervous system (CNS)
Paper: Integration of Rap1 and Calcium Signaling. Ramoji Kosuru, et al. Int J Mol Sci. 2020 Mar;21(5):1616. PMC7084553, Figure 1
Candidate Homo sapiens genes, from OCR of the figure and alias matching: PLP2, PLCB3, PLCB4, PLCG1, PLCB1, PLCE1, PLCD4, PLCD3, PLCB2, PLCD1, PLCG2, PLCZ1, PRKACG, PRKAR1A, PRKAR2A, PRKAR2B, PRKACA, PRKACB, PRKAR1B, RASGRP2, TERF2IP, BRAF, MAPK3, MAPK1, ATF2, CREB5, CREB3, CREB3L3, ATF1, CREB1, CREM, CREB3L2, CREB3L1, CREB3L4

Caption: Rap1 and Ca2+signaling in the central nervous system (CNS). Rap1/B-Raf/ERK is the main pathway controlling synaptic plasticity, gene expression and neuronal survival, and is induced by Ca2+ signal upstream from Rap1 activation. Muscarinic acetylcholine receptor (M1-AChR)-induced Ca2+ release and extracellular Ca2+ influx activate Rap1 via CalDAG-GEFI. Dopamine (D1)-induced cAMP/PKA activation followed by Ca2+ release from intracellular stores (blue arrows), results in CREB phosphorylation and gene expression. Membrane depolarization and Ca2+ influx via L-type Ca2+ channels activates cAMP/PKA/Rap1/B-Raf via calmodulin (red arrows), modulating synaptic plasticity and neuronal survival.
